Cubilin (gene CUBN, UniProt O60494, HMDBP02626, locus 10p12.31); also called 460 kDa receptor, Intestinal intrinsic factor receptor, Intrinsic factor-cobalamin receptor, Intrinsic factor-vitamin B12 receptor

Organism: Homo sapiens
Type: transporter
Location: Peripheral membrane protein; Peripheral membrane protein; Endosome membrane; Lysosome membrane
General function: Involved in calcium ion binding
Specific function: Cotransporter which plays a role in lipoprotein, vitamin and iron metabolism, by facilitating their uptake. Binds to ALB, MB, Kappa and lambda-light chains, TF, hemoglobin, GC, SCGB1A1, APOA1, high density lipoprotein, and the GIF-cobalamin complex. The binding of all ligands required calcium. Serves as important transporter in several absorptive epithelia, including intestine, renal proximal tubules and embryonic yolk sac. Interaction with LRP2 mediates its trafficking throughout vesicles and facilitates the uptake of specific ligands like GC, hemoglobin, ALB, TF and SCGB1A1. Interaction with AMN controls its trafficking to the plasma membrane and facilitates endocytosis of ligands. May play an important role in the development of the peri-implantation embryo through internalization of APOA1 and cholesterol. Binds to LGALS3 at the maternal-fetal interface
Domains: EGF_CA (PF07645), EGF (PF00008), CUB; (PF00431)

Associated metabolites:
Calcium; Fe2+; Cobalt; Cobalamin; Cyanocobalamin (PMID 15736970, 15845892, 16567952); Hydroxocobalamin (PMID 17139284, 17016423, 14585166)

Gene Ontology:
Function: ion binding; cation binding; metal ion binding; binding; calcium ion binding

References:
PMID 15164054, PMID 16959974, PMID 9572993, PMID 10371504, PMID 11717447, PMID 11606717, PMID 14576052, PMID 17124247, PMID 10080186, PMID 10887099